Pathway: heme O biosynthesis
Organism: Synechococcus sp. (strain WH7803)

Class: Porphyrin-containing compound metabolism

Sub-pathway: heme O from protoheme
Step 1 of 1: Protoheme IX farnesyltransferase, gene ctaB (SynWH7803_1869), UniProt A5GMY0, EC 2.5.1.141
  heme b + (2E,6E)-farnesyl diphosphate + H2O = Fe(II)-heme o + diphosphate [RHEA:28070]
  Location: Cell inner membrane; Multi-pass membrane protein
  Function: Converts heme B (protoheme IX) to heme O by substitution of the vinyl group on carbon 2 of heme B porphyrin ring with a hydroxyethyl farnesyl side group.
  Evidence for the pathway: by sequence model
